Reaction: 6-(2-amino-2-carboxylatoethyl)-1,2,3,4-tetrahydroquinoline-2,4-dicarboxylate + H(+) + H2O = 2-amino-4-[3-(2-amino-2-carboxylatoethyl)-6-oxocyclohexa-1,4-dien-1-yl]pentanedioate
Mass and charge balanced.
Compounds:
- 6-(2-amino-2-carboxylatoethyl)-1,2,3,4-tetrahydroquinoline-2,4-dicarboxylate (MNXM10356; metacycM:CPD-12137), C14H14N2O6, charge -2, SMILES [NH3+]C(CC1=CC=C2NC(C(=O)[O-])CC(C(=O)[O-])C2=C1)C(=O)[O-]
- H(+) (MNXM1; mnx:PROTON), H, charge 1, SMILES [H+]
- H2O (WATER; mnx:WATER), H2O, charge 0, SMILES [H]O[H]
- 2-amino-4-[3-(2-amino-2-carboxylatoethyl)-6-oxocyclohexa-1,4-dien-1-yl]pentanedioate (MNXM726970; metacycM:CPD-12136), C14H17N2O7, charge -1, SMILES [NH3+]C(CC1C=CC(=O)C(C(CC([NH3+])C(=O)[O-])C(=O)[O-])=C1)C(=O)[O-]

The same reaction in each source database:
- MetaCyc: 2-amino-4-[3-(2-amino-2-carboxylatoethyl)-6-oxocyclohexa-1,4-dien-1-yl]pentanedioate => 6-(2-amino-2-carboxylatoethyl)-1,2,3,4-tetrahydroquinoline-2,4-dicarboxylate + H2O + H+
- ModelSEED: 2-amino-4-[3-(2-amino-2-carboxylatoethyl)-6-oxocyclohexa-1,4-dien-1-yl]pentanedioate = H2O + 6-(2-amino-2-carboxylatoethyl)-1,2,3,4-tetrahydroquinoline-2,4-dicarboxylate

Names: RXN-11179.c

Source identifiers: MetaCyc RXN-11179, ModelSEED rxn21464
MetaNetX MNXR116764
